# Desloratadine H1-Antihistamine Blood Vessel Constriction Action Pathway (SMP0175032)

Organism: Homo sapiens
Category: Metabolite Pathway / Drug Action

## Proteins
Protein kinase C alpha type (PRKCA, P17252); Histamine H1 receptor (HRH1, P35367); Nitric oxide synthase, endothelial (NOS3, P29474); Voltage-dependent P/Q-type calcium channel subunit alpha-1A (CACNA1A, O00555); Voltage-dependent L-type calcium channel subunit beta-1 (CACNB1, Q02641); Voltage-dependent calcium channel subunit alpha-2/delta-2 (CACNA2D2, Q9NY47); Inositol 1,4,5-trisphosphate receptor type 1 (ITPR1, Q14643); Myosin light chain 3 (MYL3, P08590); Calmodulin-1 (CALM1, P0DP23); Myosin light chain kinase, smooth muscle (MYLK, Q15746); Phospholipase; Calmodulin

## Genes in the diagram
GNAQ, PLCB1, PPP1CB

## Compounds and other labels in the diagram
Activation; Calcium; Citrulline; Desloratadine; diacylglycerol; FAD; Flavin Mononucleotide; Histamine; Hydrogen Ion; Inhibition; Inositol 1,4,5-trisphosphate; L-Arginine; Magnesium; Manganese; NADP; NADPH; Nitric oxide; Oxygen; Phosphatidylinositol 4,5-bisphosphate; Protein; Tetrahydrobiopterin; Water

## Description
Desloratadine is the active metabolite of loratadine. When you take loratadine, your body metabolizes it into desloratadine. Desloratadine is the primary active form that provides the antihistamine effect. Desloratadine has a longer half-life compared to loratadine, meaning it stays in the body for a longer duration and may require less frequent dosing. This can result in a more sustained effect in controlling allergy symptoms. Desloratadine is a long-acting, second-generation, non-sedating tricyclic antihistamine (piperidine derivative) with selective antagonistic properties to peripheral histamine H1-receptors. Desloratadine selectively inhibits H1-receptors primarily located on respiratory smooth muscle cells, vascular endothelial cells, the gastrointestinal tract, and immune cells. Unlike the first-generation antihistamines such as diphenhydramine, desloratadine is a competitive histamine antagonist that does not cross the blood-brain barrier. Therefore, it does not affect the neurons of the central nervous system, thereby preventing daytime somnolence or sedation.

## References
PMID 22035879, PMID 7913608, PMID 2174351, PMID 26499181, PMID 11752352, PMID 31194418, PMID 6701456, PMID 6387510, PMID 1678430, PMID 6449094, PMID 29126136, PMID 6385987, PMID 7925473, PMID 12508121, PMID 3417683, PMID 3357795, PMID 2789520, PMID 11118617, PMID 10760467